Organism: Plasmodium falciparum 3D7
Source: Malaria Parasite Metabolic Pathways (MPMP)

Proteins in the map:
- mTERF: PF3D7_0727500 (mterf domain-containing protein, putative)
- Rho termination protein: PF3D7_0217100 (ATP synthase subunit alpha, mitochondrial)
- RNA polymerase: PF3D7_1125300 (DNA-directed RNA polymerase)
- Sigma factor: PF3D7_0621000 (conserved Plasmodium protein, unknown function); PF3D7_1130900 (conserved Plasmodium protein, unknown function)

This is the pathway Transcription in prokaryotes

Category: Physiology > Common for mitochondrion and apicoplast
